TRPC6 in Renal Ischemia/Reperfusion and Cellular Hypoxia/Reoxygenation Injuries
The Role of TRPC6 in Renal Ischemia/Reperfusion and Cellular Hypoxia/Reoxygenation Injuries. Xin Hou, et al. Front Mol Biosci. 2021;8:698975. PMC8295989, F7

Schematic diagram of mechanism of TRPC6 in renal IRI. TRPC6 is overexpressed during IRI and leads to damaged Ca2+ influx into TECs, which activates ERK and PI3K/AKT signaling pathways. Then, these two pathways lead to cell apoptosis by inhibiting cytoprotective autophagy which can remove the damaged organelles upon IRI. Moreover, the activation of the ERK pathway induces excessive ROS production from the mitochondria and results in aggravating apoptosis.

Candidate Homo sapiens genes, from OCR of the figure and alias matching: CASP1, CASP2, CASP4, CASP5, CASP6, CASP8, CASP9, CASP10, CASP12, CASP14, CASP3, CASP7, TRPC6, MAPK3, MAPK1, PIK3CA, PIK3CB, PIK3CD, PIK3CG, PIK3R3, PIK3R4, PIK3R5, PIK3R6, PIK3R1, PIK3R2, PTEN, AKT1, AKT2, AKT3, MTOR, RPTOR
